probable ATP-binding/permease fusion ABC transporter (PA1113)

Organism: Pseudomonas aeruginosa PAO1
Location: Cytoplasmic Membrane
General function: transport, transmembrane transport
Specific function: ATP binding, ATPase activity, ATPase activity, coupled to transmembrane movement of substances

Gene Ontology
Component: integral component of membrane
Function: ATP binding; ATPase activity; ATPase activity, coupled to transmembrane movement of substances
Process: transport; transmembrane transport